Candidate Homo sapiens genes, from OCR of the figure and alias matching: GSS, IL1B, CD68, CD40

Caption: Schematic diagram of the molecular mechanisms underly GSS against brain injury in tMCAO rats. GSS treatment upregulates α7nAChR and thereby inhibits NF-κB signaling, subsequently suppresses M1 depolarization-mediated neuroinflammation in brain penumbra regions, protecting against brain injuries in tMCAO rats.
Paper: Genistein-3′-sodium sulfonate Attenuates Neuroinflammation in Stroke Rats by Down-Regulating Microglial M1 Polarization through α7nAChR-NF-κB Signaling Pathway. Chaoming Liu, et al. Int J Biol Sci. 2021;17(4):1088-1100. PMC8040300, F7
Pathway figure: Molecular mechanisms underly GSS against brain injury in tMCAO rats
